Participants:
- D-glucurono-3,6-lactone [D-glucurono-6,3-lactone]: CHEBI:18268; formula C6H8O6, charge 0; SMILES O=C[C@H](O)[C@H]1OC(=O)[C@@H](O)[C@H]1O
- NAD(+) [NAD(1−)]: CHEBI:57540; formula C21H26N7O14P2, charge -1; SMILES NC(=O)c1ccc[n+]([C@@H]2O[C@H](COP(=O)([O-])OP(=O)([O-])OC[C@H]3O[C@@H](n4cnc5c(N)ncnc54)[C@H](O)[C@@H]3O)[C@@H](O)[C@H]2O)c1
- 2 x H2O [water]: CHEBI:15377; formula H2O, charge 0; SMILES O
- D-glucarate [D-glucarate(2−)]: CHEBI:30612; formula C6H8O8, charge -2; SMILES O=C([O-])[C@@H](O)[C@@H](O)[C@H](O)[C@@H](O)C(=O)[O-]
- NADH [NADH(2−)]: CHEBI:57945; formula C21H27N7O14P2, charge -2; SMILES NC(=O)C1=CN([C@@H]2O[C@H](COP(=O)([O-])OP(=O)([O-])OC[C@H]3O[C@@H](n4cnc5c(N)ncnc54)[C@H](O)[C@@H]3O)[C@@H](O)[C@H]2O)C=CC1
- 3 x H(+) [hydron]: CHEBI:15378; formula H, charge 1; SMILES [H+]
Reaction SMILES (left to right): [H][C@]1([C@@H](O)C=O)OC(=O)[C@@H](O)[C@H]1O.NC(=O)C1=CC=C[N+]([C@@H]2O[C@H](COP(=O)([O-])OP(=O)([O-])OC[C@H]3O[C@@H](N4C=NC5=C4N=CN=C5N)[C@H](O)[C@@H]3O)[C@@H](O)[C@H]2O)=C1.[H]O[H].[H]O[H]>>O=C([O-])[C@@H](O)[C@@H](O)[C@H](O)[C@@H](O)C(=O)[O-].NC(=O)C1=CN([C@@H]2O[C@H](COP(=O)([O-])OP(=O)([O-])OC[C@H]3O[C@@H](N4C=NC5=C4N=CN=C5N)[C@H](O)[C@@H]3O)[C@@H](O)[C@H]2O)C=CC1.[H+].[H+].[H+]
Status: approved, chemically balanced.

These participants make up RHEA:30883: D-glucurono-3,6-lactone + NAD(+) + 2 H2O = D-glucarate + NADH + 3 H(+)
Cross-references: KEGG R02957
